Curated chemical-gene interactions, Comparative Toxicogenomics Database
Organism: Mus musculus

Interactions in context:
- the compound analog inhibits the reaction [amyloid beta-protein (1-42) results in increased expression of ATF2 protein] (PMID 32781134)
- the compound analog inhibits the reaction [amyloid beta-protein (1-42) results in increased expression of GFAP protein] (PMID 32781134)
- the compound analog inhibits the reaction [amyloid beta-protein (1-42) results in increased expression of GRIN1 protein] (PMID 32781134)
- the compound analog inhibits the reaction [amyloid beta-protein (1-42) results in increased phosphorylation of JUN protein] (PMID 32781134)
- the compound analog inhibits the reaction [amyloid beta-protein (1-42) results in increased phosphorylation of MAPK8 protein] (PMID 32781134)
- the compound analog inhibits the reaction [amyloid beta-protein (1-42) results in increased expression of TNF protein] (PMID 32781134)

Effects on cell and tissue processes:
- [Doxorubicin affects amino acid metabolic process] which results in increased abundance of the compound, in Heart (PMID 36100043)
- [[Glucose co-treated with imeglimin] affects amino acid metabolic process] which results in increased abundance of the compound, in Islets of Langerhans (PMID 40638403)
- [Tetrachlorodibenzodioxin affects amino acid metabolic process] which results in increased abundance of the compound, in Serum (PMID 38013089)
- [Tetrachlorodibenzodioxin affects amino acid metabolic process] which results in increased abundance of the compound, in Liver (PMID 38013089)
- [Tretinoin affects amino acid metabolic process] which results in increased abundance of the compound, in Fetus, Palate (PMID 37278767)
- [the compound analog results in decreased response to amyloid-beta] which results in decreased amyloid-beta complex, in Hippocampus (PMID 32781134)
- the compound analog inhibits the reaction [amyloid beta-protein (1-42) results in decreased locomotion involved in locomotory behavior] (PMID 32781134)
- the compound analog inhibits the reaction [amyloid beta-protein (1-42) results in decreased memory] (PMID 32781134)
- the compound analog results in decreased response to amyloid-beta, in Hippocampus (PMID 32781134)
- [Endosulfan affects serine family amino acid metabolic process] which results in increased abundance of the compound, in Serum (PMID 30502743)
- [endosulfan sulfate affects serine family amino acid metabolic process] which results in increased abundance of the compound, in Serum (PMID 30502743)

Compound: Serine (MeSH D012694)
